MNXR147953: S-adenosyl-L-methionine:DNA-cytosine N-methyltransferase

Reaction: S-adenosyl-L-homocysteine + H(+) + DNA N4-methylcytosine = S-adenosyl-L-methionine + DNA cytosine
Mass and charge balanced.
Compounds:
- S-adenosyl-L-homocysteine (MNXM1102167; chebi:57856), C14H20N6O5S, charge 0, SMILES NC1=NC=NC2=C1N=CN2[C@@H]1O[C@H](CSCC[C@H]([NH3+])C(=O)[O-])[C@@H](O)[C@H]1O
- H(+) (MNXM1; mnx:PROTON), H, charge 1, SMILES [H+]
- DNA N4-methylcytosine (MNXM739897; keggC:C03110), C20H32N3O17P3*2, charge 0, SMILES [*][C@H]1C[C@H](OP(=O)(O)OC[C@H]2O[C@@H](N3C=CC(NC)=NC3=O)C[C@@H]2OP(=O)(O)OC[C@H]2O[C@@H]([*])C[C@@H]2O)[C@@H](COP(=O)(O)O)O1
- S-adenosyl-L-methionine (MNXM1363767; chebi:59789), C15H23N6O5S, charge 1, SMILES C[S+](CC[C@H]([NH3+])C(=O)[O-])C[C@H]1O[C@@H](N2C=NC3=C2N=CN=C3N)[C@H](O)[C@@H]1O
- DNA cytosine (MNXM726892; keggC:C00856), C19H30N3O17P3*2, charge 0, SMILES [*][C@H]1C[C@H](OP(=O)(O)OC[C@H]2O[C@@H](N3C=CC(N)=NC3=O)C[C@@H]2OP(=O)(O)OC[C@H]2O[C@@H]([*])C[C@@H]2O)[C@@H](COP(=O)(O)O)O1
EC numbers: 2.1.1.113 (site-specific DNA-methyltransferase (cytosine-N(4)-specific))

The same reaction in each source database:
- KEGG R03003 (S-adenosyl-L-methionine:DNA-cytosine N-methyltransferase): S-Adenosyl-L-methionine + DNA cytosine <=> S-Adenosyl-L-homocysteine + DNA N4-methylcytosine
